homoserine kinase type II
KEGG ortholog K02204
Symbol: thrB2
EC: 2.7.1.39

[Reactions catalysed]
ATP + L-Homoserine <=> ADP + O-Phospho-L-homoserine (R01771)

[Pathways]
Glycine, serine and threonine metabolism (map00260)
Metabolic pathways (map01100)
Biosynthesis of secondary metabolites (map01110)
Microbial metabolism in diverse environments (map01120)
Biosynthesis of amino acids (map01230)

[Modules]
Threonine biosynthesis, aspartate => homoserine => threonine (M00018)

[Functional classification]
Enzymes > 2. Transferases > 2.7  Transferring phosphorus-containing groups > 2.7.1  Phosphotransferases with an alcohol group as acceptor > 2.7.1.39  homoserine kinase

[Genes in model organisms]
Pseudomonas aeruginosa PAO1: thrB

[Cross-references]
COG: COG2334
GO: 0004413

[References]
Clepet C et al. Isolation, organization and expression of the Pseudomonas aeruginosa threonine genes. Mol Microbiol 6:3109-19 (1992) PMID:1333566
